# Propanoyl-CoA + Chenodeoxycholoyl-CoA <=> CoA + 3alpha,7alpha-Dihydroxy-5beta-cholestanoyl-CoA
KEGG reaction R04546

Equation
Propanoyl-CoA + Chenodeoxycholoyl-CoA <=> CoA + 3alpha,7alpha-Dihydroxy-5beta-cholestanoyl-CoA

Compounds
- CoA (C00010, C21H36N7O16P3S)
- Propanoyl-CoA (C00100, C24H40N7O17P3S)
- 3alpha,7alpha-Dihydroxy-5beta-cholestanoyl-CoA (C04644, C48H80N7O19P3S)
- Chenodeoxycholoyl-CoA (C05337, C45H74N7O19P3S)

Substrate-product pairs
- CoA / Chenodeoxycholoyl-CoA (RC00004)
- Propanoyl-CoA / 3alpha,7alpha-Dihydroxy-5beta-cholestanoyl-CoA (RC01702)

Orthologs
- acetyl-CoA acyltransferase (fadA, fadI, K00632): E. coli fadI, fadA
- acetyl-CoA acyltransferase 2 (ACAA2, K07508): human ACAA2
- acetyl-CoA acyltransferase (HADHB, K07509): human HADHB
- acetyl-CoA acyltransferase 1 (ACAA1, POT1, K07513): human ACAA1; budding yeast POT1; Arabidopsis PKT4, PKT3, KAT5

Comment
- multi-step reaction (beta-oxidation, see (R08739+)R08740+R04809+R04810+R04811)
- incomplete reaction
